Pathway figure: Oncogene-induced genomic instability
Paper: Mechanisms of oncogene-induced genomic instability. Simona Graziano, et al. Biophys Chem. ;225:49-57. PMC5526326, F1
Candidate Mus musculus genes, from OCR of the figure and alias matching: Il6, Hmga2, Sva

Caption: Establishment and maintenance of both oncogene-induced senescence (OIS), and replicative senescence (RS) is dependent on DDR activation. While in RS the DNA damage is due to telomere erosion across multiple mitotic divisions, in OIS this is due to the initial hyper-replication stress. In both cases, ATM-Chk1 and ATR-Chk2 pathways signal to the downstream effectors p53 and pRb that cooperate in growth-arresting the cells. Senescent cells do not proliferate but retain intense metabolic activity as demonstrated by activation of multiple effector pathways: the senescence-associated secretory pathway (SASP) with autocrine and paracrine functions; the senescence-associated protein degradation pathway (SAPD), important recycling network that along with autophagy provide essential metabolites to sustain the senescent hypertrophy. Senescent cells also undergo profound reorganization of chromatin as shown by the formation of senescence-associated heterochromatic foci (SAHF), and senescence-associated distension of satellite (SADS). This chromatin remodeling is thought to mediate the shift from the initial mitotic gene expression profile to that typical of a senescent cell.
